Igf1r
Mus musculus, iPTMnet

Note: the organism is that of the substrates

Substrates (phosphorylation sites) (1):
- Crk (Crk proto-oncogene, adaptor protein): Y221 (SIGNOR); PMID 9480911
